Cobalamin biosynthesis and transport pathways, separating anaerobic and aerobic pathways with early and late incorporation of cobalt, respectively
Metagenomic and chemical characterization of soil cobalamin production. Xinda Lu, et al. ISME J. 2020 Jan;14(1):53-66. PMC6908642, Fig. 1

Cobalamin biosynthesis and transport pathways, separating anaerobic and aerobic pathways with early and late incorporation of cobalt, respectively. Adapted from Doxey et al. [] and Fang et al. []. Sequence homology and functional equivalency between aerobic and anaerobic pathway enzymes are indicated by horizontal arrows. Colors denote the groups of profile HMMs (see TIGR or PFAM HMM numbers adjacent to corresponding pathway steps) that contribute to various stages of cobalamin synthesis and/or salvage transport

Text mining of the figure suggests these Homo sapiens genes: COBL, FMN1, MT-CYB
